Text mining of the figure suggests these Mus musculus genes: Keap1, Atf4, 106821731

Caption: xCT function and transcriptional regulation. The cystine/glutamate antiporter xCT exports intracellular glutamate and imports extracellular cystine. Exported glutamate is involved in tumor microenvironment shaping, promoting invasiveness and metastasization. The imported cystine is reduced to cysteine and used for the biosynthesis of GSH, which is responsible for cancer cell protection from reactive oxygen species (ROS) excess due to genomic instability, altered metabolism and external insults, such as chemotherapy. ROS induce the upregulation of xCT, which destabilizes the KEAP1-NRF2 complex; NRF2 translocation into the nucleus and its binding to the ARE sequence on the SLC7A11 gene promoter lead to xCT mRNA transcription and protein production. Amino acid depletion also induces xCT upregulation through ATF4, which binds to the Amino Acid Response Element (AARE) sequences on the SLC7A11 gene promoter. The mTORC2/AKT signaling axis is another relevant pathway in xCT post-translational modulation that, when activated, inhibits xCT through Ser26 phosphorylation. This figure was created with BioRender.com.
Paper: Tumor-Associated Antigen xCT and Mutant-p53 as Molecular Targets for New Combinatorial Antitumor Strategies. Jolanda Magri, et al. Cells. 2021 Jan;10(1):108. PMC7827209, F1
Pathway figure: xCT function and transcriptional regulation
